Organism: Homo sapiens
Modification: ubiquitination

Substrates and sites (the sources may list a subunit or partner of the modifying enzyme):
IRAK1: Lys134 [SIGNOR; PMID 18347055]; Lys180 [SIGNOR; PMID 18347055]
KLF4: Lys32 [SIGNOR; PMID 31281496]
MAP3K7: Lys34 [SIGNOR; PMID 18758450]
TP53: Lys24 [SIGNOR; PMID 27818144]

Enzyme: TRAF6
Protein name: TNF receptor-associated factor 6